Abnormal lipid metabolism
Key event 1995, AOP-Wiki

Level of organisation: Cellular
Upstream events: Increase, Cytotoxicity (hepatocytes)

Part of:
- G protein-coupled estrogen receptor 1 (GPER) signal pathway in the lipid metabolism disrupting effects (AOP 401, as key event)
- Binding and activation of AhR/PPARγ lead to lipid metabolism disorders (AOP 646, as adverse outcome)